EC 2.5.1.131: (4-{4-[2-(gamma-L-glutamylamino)ethyl]phenoxymethyl}furan-2-yl)methanamine synthase

Reaction catalysed:
- gamma-L-glutamyltyramine + [5-(aminomethyl)furan-3-yl]methyl diphosphate = (4-{4-[2-(gamma-L-glutamylamino)ethyl]phenoxymethyl}furan-2-yl)methanamine + diphosphate
Comments:
- The enzyme, isolated from the archaeon Methanocaldococcus jannaschii, participates in the biosynthesis of the methanofuran cofactor.
Class: Transferases (EC 2.-.-.-) > Transferring alkyl or aryl groups, other than methyl groups (EC 2.5.-.-) > Transferring alkyl or aryl groups, other than methyl groups (EC 2.5.1.-)
Rhea reactions: gamma-L-glutamyltyramine + [5-(aminomethyl)furan-3-yl]methyl diphosphate = (4-{4-[2-(gamma-L-glutamylamino)ethyl]phenoxymethyl}furan-2-yl)methanamine + diphosphate (RHEA:47840)
Pathways recorded on its proteins:
- Cofactor biosynthesis; methanofuran biosynthesis (2)

Swiss-Prot proteins (2 in 2 organisms):
- Methanocaldococcus jannaschii (strain ATCC 43067 / DSM 2661 / JAL-1 / JCM 10045 / NBRC 100440) (Methanococcus jannaschii): mfnF (Q58250)
- Methanococcus vannielii: mfnF (Q50834)
